Escherichia coli K-12 MG1655: enzymatic reactions outside pathways, EC 1.6

Source: EcoCyc

Reactions:
- an oxidized hybrid-cluster protein + NADH => a reduced hybrid-cluster protein + NAD+ (EC 1.6; RXN0-307)
   enzyme: NADH oxidoreductase, encoded by hcr (b0872); cofactors: [2Fe-2S] iron-sulfur cluster, FAD; Km NADPH 300 µM, NADH 10 µM; evidence: experimental, PMID 10651802
- 2 quinone + NADH + H+ => NAD+ + 2 semiquinone (EC 1.6.5; RXN0-6722)
   enzyme: FMN dependent NADH:quinone reductase,, encoded by azoR (b1412); cofactors: FMN; Km 2-methyl-1,4-benzoquinone 1704.5 µM, anthraquinone-2,6-disulfonate 14.6 µM, anthraquinone-2-sulfonate 8.1 µM, lawsone 87.3 µM; kcat 2-methyl-1,4-benzoquinone 72 /s, anthraquinone-2,6-disulfonate 2.6 /s, anthraquinone-2-sulfonate 1.1 /s, lawsone 5.8 /s; evidence: experimental, PMID 19666717, 23713585
- 2-methyl-1,4-benzoquinone + 2 NADPH + 2 H+ => methyl-1,4-benzoquinol + 2 NADP+ (EC 1.6.5; RXN0-5387)
   enzyme: NAD(P)H:quinone oxidoreductase, encoded by qorB (b4211); Km NADPH 18 µM, 2-methyl-1,4-benzoquinone 65.6 µM; kcat 2-methyl-1,4-benzoquinone 34.2 /s; evidence: experimental, PMID 18455185
- a quinone + NADPH + H+ => a quinol + NADP+ (EC 1.6.5.10; RXN0-7385)
   enzyme: NADPH-dependent quinone reductase, encoded by nfsA (b0851); cofactors: FMN; Km 2-hydroxy-3-methyl-1,4-naphthoquinone 6.4 µM, lawsone 6.6 µM, 2,3-dichloro-1,4-naphthoquinone 22 µM, 1,4-benzoquinone 11 µM; kcat 2-hydroxy-3-methyl-1,4-naphthoquinone 56 /s, lawsone 72 /s, 2,3-dichloro-1,4-naphthoquinone 61 /s, 1,4-benzoquinone 62 /s; evidence: experimental, PMID 27986535, 12788749, 29987261. Note: Catalytic properties of the enzyme with a variety of quinone substrates have been measured [PMID 27986535].
- NADPH + 2 quinone + H+ => NADP+ + 2 semiquinone (EC 1.6.5.5; QOR-RXN)
   enzyme: NADPH:quinone oxidoreductase, encoded by qorA (b4051); inhibited by dicoumarol; evidence: computational
- a menaquinone + H+ [in] + NADH [in] => a menaquinol + NAD+ [in] (EC 1.6.5.9; RXN0-7123; location: inner membrane (sensu Gram-negative Bacteria))
   enzyme: NADH:menaquinone oxidoreductase, encoded by ndh (b1109)
- an electron-transfer-related quinone + H+ [in] + NADPH [in] => an electron-transfer-related quinol + NADP+ [in] (EC 1.6.5.10; RXN0-271; location: inner membrane (sensu Gram-negative Bacteria))
   enzyme: NADPH dehydrogenase (quinone), encoded by mdaB (b3028); cofactors: FAD; Km 2-((2-bromoethyl)-2-{[(2-hydroxyethyl)amino]carbonyl}-4,6-dinitroanilino)ethyl methanesulfonate 4300 µM, NADPH 10.4 µM; kcat 2-((2-bromoethyl)-2-{[(2-hydroxyethyl)amino]carbonyl}-4,6-dinitroanilino)ethyl methanesulfonate 0.14 /s; evidence: experimental, PMID 8611590, 23399641. Note: Amino-terminal sequence determination of the purified enzyme showed it to be the product of the mdaB gene. The enzyme can be purified in two forms which differ in FAD content and charge [PMID 8611590].
- an electron-transfer-related quinone + NAD(P)H [in] + H+ [in] => an electron-transfer-related quinol + NAD(P)+ [in] (EC 1.6.5.2; NQOR-RXN; location: inner membrane (sensu Gram-negative Bacteria))
   enzyme: quinone oxidoreductase, encoded by kefF (b0046); cofactors: FMN; evidence: experimental, PMID 21742892. Note: Benzoquinone, menadione, and duroquinone as well as the 1-electron acceptors ferricyanide and DCIP can all serve as substrates. The enzyme utilizes both NADH and NADPH [PMID 21742892].
   enzyme: NAD(P)H:quinone oxidoreductase, encoded by wrbA (b1004); cofactors: FMN; Km NADPH 170 µM, 1,4-benzoquinone 5.8 µM, NADH 14 µM; kcat NADPH 6 /s, NADH 8.9 /s, 1,4-benzoquinone 370 /s; evidence: experimental, PMID 16672604, 22952804. Note: NADH is the preferred electron donor. Km values were measured for NADH and p-benzoquinone [PMID 16672604].  The midpoint potential at pH 7 is -115 mV [PMID 19438267].
   enzyme: quinone reductase, encoded by yieF (b3713); evidence: experimental, PMID 14766567
- menadione + NADH + H+ => menadiol + NAD+ (EC 1.6.5.9; NADH-DEHYDROGENASE-QUINONE-RXN)
   enzyme: NADH dehydrogenase (quinone), gene not recorded; cofactors: FMN; inhibited by dicoumarol (competitive); Km menadione 1.96 µM, NADH 132 µM; evidence: experimental, PMID 2118386
- NAD(P)H + H+ + oxygen => NAD(P)+ + hydrogen peroxide (EC 1.6.3.1; RXN-10745)
   enzyme: NAD(P)H oxidase (superoxide-forming), encoded by sthA (b3962); cofactors: FAD; Km NADPH 91.8 µM, NADH 49.1 µM; kcat NADPH 0.2 /s, NADH 0.12 /s; evidence: experimental, PMID 35933012
- a quinone + NAD(P)H + H+ => a quinol + NAD(P)+ (EC 1.6.5.2; RXN0-7386)
   enzyme: quinone reductase, encoded by nfsB (b0578); cofactors: FMN; evidence: experimental, PMID 12788749, 8755909
- NAD(P)H + 2 oxygen => NAD(P)+ + 2 superoxide + H+ (EC 1.6.3; RXN0-7427)
   enzyme: NAD(P)H oxidase (H2O2-forming), encoded by sthA (b3962); cofactors: FAD; evidence: experimental, PMID 35933012
- NAD+ + NADPH <=> NADH + NADP+ (EC 1.6.1.1, 1.6.1.3; PYRNUTRANSHYDROGEN-RXN)
   enzyme: pyridine nucleotide transhydrogenase, encoded by sthA (b3962); cofactors: FAD; inhibited by Zn2+; Km NADH 2600 µM, NADPH 68.29 µM; kcat NADH 9.2 /s, NADPH 167.9 /s; evidence: experimental, PMID 9922271, 21545646, 35933012. Note: The enzyme is usually assayed with NADPH and thio-NAD+ as substrates, monitoring the reduction of thio-NAD+. The enzyme activity has also been measured with NADH and thio-NADP+ as substrates. Although it is annotated as a B-specific enzyme, it appears that the stereospecificity has not been experimentally determined [PMID 9922271, 21545646, 35933012].  Activity is strongly inhibited by excess NADPH, but not thio-NAD+ [PMID 21545646].
